RHEA:65164: hexan-3-ol + benzoyl-CoA = hexan-3-yl benzoate + CoA

Left side:
- hexan-3-ol: CHEBI:88653; formula C6H14O, charge 0; SMILES CCCC(O)CC
- benzoyl-CoA [benzoyl-CoA(4−)]: CHEBI:57369; formula C28H36N7O17P3S, charge -4; SMILES CC(C)(COP(=O)([O-])OP(=O)([O-])OC[C@H]1O[C@@H](n2cnc3c(N)ncnc32)[C@H](O)[C@@H]1OP(=O)([O-])[O-])[C@@H](O)C(=O)NCCC(=O)NCCSC(=O)c1ccccc1
Right side:
- hexan-3-yl benzoate: CHEBI:156348; formula C13H18O2, charge 0; SMILES CCCC(CC)OC(=O)c1ccccc1
- CoA [coenzyme A(4−)]: CHEBI:57287; formula C21H32N7O16P3S, charge -4; SMILES CC(C)(COP(=O)([O-])OP(=O)([O-])OC[C@H]1O[C@@H](n2cnc3c(N)ncnc32)[C@H](O)[C@@H]1OP(=O)([O-])[O-])[C@@H](O)C(=O)NCCC(=O)NCCS
Reaction SMILES (left to right): CCCC(O)CC.CC(C)(COP(=O)([O-])OP(=O)([O-])OC[C@H]1O[C@@H](N2C=NC3=C2N=CN=C3N)[C@H](O)[C@@H]1OP(=O)([O-])[O-])[C@@H](O)C(=O)NCCC(=O)NCCSC(=O)C1=CC=CC=C1>>CCCC(CC)OC(=O)C1=CC=CC=C1.CC(C)(COP(=O)([O-])OP(=O)([O-])OC[C@H]1O[C@@H](N2C=NC3=C2N=CN=C3N)[C@H](O)[C@@H]1OP(=O)([O-])[O-])[C@@H](O)C(=O)NCCC(=O)NCCS
Status: approved, chemically balanced.

Literature: PMID:15286288
